Mdga2 mouse PMID:30213953
Organism: Mus musculus
Type: Gene Ontology causal activity model
Gene products: Mdga2

Activities:
1. activity of Mdga2 [mutant phenotype: PMID 30213953]
   occurs in: spinal cord [PMID 30213953]
   is causally upstream of or within gene expression [mutant phenotype: PMID 30213953]
2. activity of Mdga2 [mutant phenotype: PMID 30213953]
   is causally upstream of or within neuromuscular process [mutant phenotype: PMID 30213953]